Organism: Homo sapiens
Assembly: Heterooctamer

Components:
LSM1 (U6 snRNA-associated Sm-like protein LSm1, UniProt O15116), 1 copy
LSM3 (U6 snRNA-associated Sm-like protein LSm3, UniProt P62310), 1 copy
LSM6 (U6 snRNA-associated Sm-like protein LSm6, UniProt P62312), 1 copy
PATL1 (Protein PAT1 homolog 1, UniProt Q86TB9), 1 copy
LSM7 (U6 snRNA-associated Sm-like protein LSm7, UniProt Q9UK45), 1 copy
LSM2 (U6 snRNA-associated Sm-like protein LSm2, UniProt Q9Y333), 1 copy
LSM5 (U6 snRNA-associated Sm-like protein LSm5, UniProt Q9Y4Y9), 1 copy
LSM4 (U6 snRNA-associated Sm-like protein LSm4, UniProt Q9Y4Z0), 1 copy

Evidence: biological system reconstruction evidence based on orthology evidence used in manual assertion (ECO:0005544)
References: PMID 28768202, PMID 30873189, PMID 29717126, PMID 32518066, PMID 17513695

Complex: LSM1-7, PATL1 complex
Complex Portal accession: CPX-26558

LSM1-7-Pat1 is a complex conserved in all eukaryotes. LSM1-7 complex (CPX-26554) associates with PATL1 to modulate mRNA degradation. The complex preferentially binds oligo-adenylated (but not poly-A) mRNAs at their 3' end and promotes decapping at the 5' end thereby directing the mRNA for degradation through the 5' to 3' pathway.

Properties: Through its interaction with PATL1, the LSM1-7 complex, recruits a number of mRNA-decapping enzymes, allowing its 5'-3' degradation by exoribonuclease activity involved in mRNA decay.

Gene Ontology: deadenylation-dependent decapping of nuclear-transcribed mRNA (GO:0000290); Lsm1-7-Pat1 complex (GO:1990726); deadenylation-dependent decapping of nuclear-transcribed mRNA (GO:0000290); mRNA 3'-UTR binding (GO:0003730)